Schematic diagram of the C
The Cryptococcus neoformans MAP kinase Mpk1 regulates cell integrity in response to antifungal drugs and loss of calcineurin function. Peter R. Kraus, et al. Mol Microbiol. ;48(5):1377-1387. PMC1635492, Fig. 7

Schematic diagram of the C. neoformans cell integrity pathway. Chitin synthase (Chs1) and β-1,3-glucan synthase (Fks1) contribute to the maintenance of normal cell wall integrity, a condition under which the cell integrity MAP kinase pathway is not activated. Nikkomycin Z and caspofungin inhibit C. neoformans chitin synthase and β-1,3-glucan synthase, respectively, leading to activation of the cell integrity MAP kinase Mpk1. The steps leading to Mpk1 activation may include the activity of cell wall sensors, the β-1,3-glucan synthase subunit Rho1 and protein kinase C. The Mpk1 pathway is important for survival of C. neoformans cells treated with nikkomycin Z or caspofungin. In the absence of calcineurin, Mpk1 partially protects C. neoformans cells from caspofungin treatment. Inhibition of calcineurin by FK506 leads to activation of Mpk1, possibly because of a cell wall defect caused by the lack of calcineurin function.

Text mining of the figure suggests these Homo sapiens genes: PPP3R2, PPP3R1, PPP3CC, PPP3CA, LYST, PPP3CB
